Organism: Staphylococcus aureus (strain bovine RF122 / ET3-1)

Member: 7-cyano-7-deazaguanine synthase, gene queC (SAB0661c), UniProt Q2YSL9, EC 6.3.4.20
  7-carboxy-7-carbaguanine + NH4(+) + 2 ATP => 7-cyano-7-carbaguanine + 2 AMP + 2 diphosphate + 2 H(+) [RHEA:27982]
  7-carboxy-7-carbaguanine + ATP + H(+) => 7-carboxyadenylyl-7-carbaguanine + diphosphate [RHEA:85175]
  7-carboxyadenylyl-7-carbaguanine + NH4(+) => 7-amido-7-carbaguanine + AMP + 2 H(+) [RHEA:85179]
  7-amido-7-carbaguanine + ATP => 7-iminomethyladenylyl-7-carbaguanine + diphosphate [RHEA:85183]
  7-iminomethyladenylyl-7-carbaguanine => 7-cyano-7-carbaguanine + AMP + H(+) [RHEA:85187]
  Cofactors: Zn(2+)
  Evidence for the pathway: by sequence model

Pathway: 7-cyano-7-deazaguanine biosynthesis (purine metabolism) in Staphylococcus aureus (strain bovine RF122 / ET3-1).
